5a,11a-dehydrotetracycline reductase
Rhea reaction RHEA:50384

Enzyme classification: EC 1.3.98.4, 5a,11a-dehydrotetracycline reductase
Equation: tetracycline + oxidized coenzyme F420-(gamma-L-Glu)(n) + H(+) = 5a,11a-dehydrotetracycline + reduced coenzyme F420-(gamma-L-Glu)(n)
Left side:
- tetracycline [tetracycline zwitterion]: CHEBI:77932; formula C22H24N2O8, charge 0; SMILES C[NH+](C)[C@@H]1C([O-])=C(C(N)=O)C(=O)[C@@]2(O)C(O)=C3C(=O)c4c(O)cccc4[C@@](C)(O)[C@H]3C[C@@H]12
- oxidized coenzyme F420-(gamma-L-Glu)(n): POLYMER:12939; formula C19H19N3O12P(C5H6NO3)n, charge (-3)(-1)n; polymer of CHEBI:133980
- H(+) [hydron]: CHEBI:15378; formula H, charge 1; SMILES [H+]
Right side:
- 5a,11a-dehydrotetracycline [12-dehydrotetracycline zwitterion]: CHEBI:57522; formula C22H22N2O8, charge 0; SMILES C[NH+](C)[C@@H]1C([O-])=C(C(N)=O)C(=O)[C@@]2(O)C(=O)C3=C(C[C@@H]12)[C@](C)(O)c1cccc(O)c1C3=O
- reduced coenzyme F420-(gamma-L-Glu)(n): POLYMER:14378; formula C19H22N3O12P(C5H6NO3)n, charge (-2)(-1)n; polymer of CHEBI:139511
Status: approved, chemically balanced.
Cross-references: MetaCyc RXN-17988; KEGG R05459

Enzymes curated in Swiss-Prot (1 proteins, 1 organisms):
- Streptomyces rimosus subsp. rimosus (strain ATCC 10970 / DSM 40260 / JCM 4667 / NRRL 2234): oxyR, 5a,11a-dehydrotetracycline/5a,11a-dehydrooxytetracycline reductase (L8EYU3; experimental; PMID:23621493)

Literature: PMID:23621493
